Mulberry Leaf and Neochlorogenic Acid Alleviates Glucolipotoxicity-Induced Oxidative Stress and Inhibits Proliferation/Migration via Downregulating Ras and FAK Signaling Pathway in Vascular Smooth Muscle Cell
Mulberry Leaf and Neochlorogenic Acid Alleviates Glucolipotoxicity-Induced Oxidative Stress and Inhibits Proliferation/Migration via Downregulating Ras and FAK Signaling Pathway in Vascular Smooth Muscle Cell. Tsung-Yuan Yang, et al. Nutrients. 2022 Aug;14(15):3006. PMC9331252, F6

Schematic diagram of MLE and nCGA attenuation of VSMC proliferation and migration via inhibition of FAK and Ras-related signaling. ERK1/2, extracellular signal-regulated protein kinases 1 and 2; PI3K, phosphoinositide 3-kinases; Akt, protein kinase B; PCNA, proliferating cell nuclear antigen; FAK, focal adhesion kinase; MMPs, matrix metalloproteinases; NFκB, nuclear factor-κB.

Text mining of the figure suggests these Homo sapiens genes: PCNA, RAC1, SS3
